HACL2 (ilvB (bacterial acetolactate synthase)-like)
Signalling relations curated in SPIKE. Organism: Homo sapiens.

- Interacts with: XRCC6 (IP) [PMID 16169070]